Type: small molecule
Organism: Homo sapiens

Curated causal relations that act on it:
- RNA Polymerase III (complex: POLR3A, POLR1C, POLR3G, CRCP, POLR3D, POLR1D, POLR2E, POLR2H, POLR2K, POLR2F, POLR2L, POLR3C, POLR3F, POLR3E, POLR3B, POLR3K, POLR3H) up-regulates the quantity of [this small molecule] by chemical modification.
  Evidence (PMID 27911719; Homo sapiens): RNAPIII is specialized for transcription of short, abundant nonprotein-coding RNA transcripts. In addition to all tRNAs, RNAPIII transcribes the 5S rRNA and other essential RNAs, including the U6 small nuclear RNA (snRNA), the snR52 small nucleolar RNA and the RNA components of the signal recognition particle (SRP1) and RNase P (RPR1)

Regulated entity: transfer RNA
Identifier: CHEBI:17843